# nickel transport system permease protein
KEGG ortholog K25105
Symbol: nikX

Functional classification
* KEGG Orthology (KO) > Brite Hierarchies > Protein families: signaling and cellular processes > Transporters
* Transporters > ABC transporters, prokaryotic type > Peptide and nickel transporters > Nickel transporter

Cross-references
* COG: COG1173
* TC: 3.A.1.5.28

References
* Howlett RM et al. Hydrogenase activity in the foodborne pathogen Campylobacter jejuni depends upon a novel ABC-type nickel transporter (NikZYXWV) and is SlyD-independent. Microbiology (Reading) 158:1645-1655 (2012) doi:10.1099/mic.0.054130-0
